Zbtb16: innate immunity interactions
Curated in InnateDB. Organism: Mus musculus.

- Hdac1 interacts with Zbtb16 (physical association). anti bait coimmunoprecipitation, macrophage, bone marrow, PMID 19523849; affinity chromatography technology, PMID 23086144; affinity chromatography technology, PMID 19523849
- Zbtb16 interacts with Pml (physical association). anti bait coimmunoprecipitation, macrophage, bone marrow, PMID 19523849; affinity chromatography technology, PMID 19523849